Compound: Angiotensin (5-7)
KEGG compound C20973
Also called: Angiotensin-(5-7)

Properties
* Formula: C17H27N5O4
* Exact mass: 365.2063
* Mol weight: 365.43
* Sequence: Ile His Pro
* Type: Peptide
* Organism: Homo sapiens

Pathways
* Renin-angiotensin system (map04614)

Cross-references
* PubChem: 254741432
